Ribose transport via diffusion in an organism that the file does not name
Subsystem of OptFlux repository model iAK692, a genome-scale metabolic model of an organism that the file does not name. It holds 2 reactions.

reaction | equation | compartment | EC | gene rule | PMID
RIBtex: Ribose transport via diffusion (extracellular to periplasm) | D-ribose [cytosol] <=> D-ribose [extra_organism] | several | - | - | - Closed in the default model.
Boundary reactions, extra_organism, closed by default: D-ribose.